Signalling family: Collagens
Organism: Homo sapiens
Source: Raredon 2019

Ligand -> receptor pairs (+ joins subunits):
- COL18A1 -> ITGA5
- COL18A1 -> ITGB1
- COL1A1 -> DDR1
- COL1A1 -> DDR2
- COL1A1 -> ITGA11
- COL1A1 -> ITGA2
- COL1A1 -> ITGB1
- COL4A1 -> ITGA1
- COL4A1 -> ITGB1
- COL4A1 -> ITGB8
- COL18A1 -> GPC1

Ligand-side genes: COL18A1 (Collagen alpha-1(XVIII) chain); COL1A1 (Collagen alpha-1(I) chain); COL4A1 (Collagen alpha-1(IV) chain)
Receptor genes: DDR1 (Epithelial discoidin domain-containing receptor 1); DDR2 (Discoidin domain-containing receptor 2); GPC1 (Glypican-1); ITGA1 (Integrin alpha-1); ITGA11 (Integrin alpha-11); ITGA2 (Integrin alpha-2); ITGA5 (Integrin alpha-5); ITGB1 (Integrin beta-1); ITGB8 (Integrin beta-8)